Members of one enzyme class:

- adenylate cyclase. ATP = 3',5'-cyclic AMP + diphosphate
- guanylate cyclase. GTP = 3',5'-cyclic GMP + diphosphate
- Transferred entry: 4.2.3.4 (3-dehydroquinate synthase)
- Transferred entry: 4.2.3.5 (chorismate synthase)
- Transferred entry: 4.2.3.7 (pentalenene synthase)
- cytidylate cyclase. CTP = 3',5'-cyclic CMP + diphosphate
- Transferred entry: 4.2.3.8 (casbene synthase)
- Transferred entry: 4.2.3.10 ((-)-endo-fenchol synthase)
- Transferred entry: 4.2.3.11 (sabinene-hydrate synthase)
- Transferred entry: 4.2.3.12 (6-pyruvoyltetrahydropterin synthase)
- Transferred entry: 4.2.3.13 ((+)-delta-cadinene synthase)
- 2-C-methyl-D-erythritol 2,4-cyclodiphosphate synthase. 4-CDP-2-C-methyl-D-erythritol 2-phosphate = 2-C-methyl-D-erythritol 2,4-cyclic diphosphate + CMP
- phosphatidylinositol diacylglycerol-lyase. a 1,2-diacyl-sn-glycero-3-phospho-(1D-myo-inositol) = 1D-myo-inositol 1,2-cyclic phosphate + a 1,2-diacyl-sn-glycerol
- glycosylphosphatidylinositol diacylglycerol-lyase. a 6-(alpha-D-glucosaminyl)-1-(1,2-diacyl-sn-glycero-3-phospho)-1D-myo-inositol = 6-(alpha-D-glucosaminyl)-1D-myo-inositol 1,2-cyclic phosphate + a 1,2-diacyl-sn-glycerol
- FAD-AMP lyase (cyclizing). FAD = riboflavin cyclic-4',5'-phosphate + AMP + H(+)
- tRNA-intron lyase. pretRNA = a 3'-half-tRNA molecule with a 5'-OH end + a 5'-half-tRNA molecule with a 2',3'-cyclic phosphate end + an intron with a 2',3'-cyclic phosphate and a 5'-hydroxyl terminus
- cyclic pyranopterin monophosphate synthase. (8S)-3',8-cyclo-7,8-dihydroguanosine 5'-triphosphate = cyclic pyranopterin phosphate + diphosphate
- pancreatic ribonuclease. (1) an [RNA] containing cytidine + H2O = an [RNA]-3'-cytidine-3'-phosphate + a 5'-hydroxy-ribonucleotide-3'-[RNA]. (2) an [RNA] containing uridine + H2O = an [RNA]-3'-uridine-3'-phosphate + a 5'-hydroxy-ribonucleotide-3'-[RNA]
- ribonuclease T2. a ribonucleotidyl-ribonucleotide-RNA + H2O = a 3'-end 3'-phospho-ribonucleotide-RNA + a 5'-end dephospho-ribonucleoside-RNA + H(+)
- ribonuclease U2. (1) [RNA] containing adenosine + H2O = an [RNA fragment]-3'-adenosine-3'-phosphate + a 5'-hydroxy-ribonucleotide-3'-[RNA fragment]. (2) [RNA] containing guanosine + H2O = an [RNA fragment]-3'-guanosine-3'-phosphate + a 5'-hydroxy-ribonucleotide-3'-[RNA fragment]
- Enterobacter ribonuclease. RNA containing adenosine-cytidine + H2O = an [RNA fragment]-3'-cytidine-3'-phosphate + a 5'-a hydroxy-adenosine -3'-[RNA fragment]
- Bacillus subtilis ribonuclease. RNA = a 5'-hydroxy-ribonucleotide + n nucleoside-2',3'-cyclophosphates
- ribotoxin. a 28S rRNA containing guanosine-adenosine pair + H2O = an [RNA fragment]-3'-adenosine-3'-phosphate + a 5'-a hydroxy-guanosine-3'-[RNA fragment]
- ribonuclease T1. [RNA] containing guanosine + H2O = an [RNA fragment]-3'-guanosine-3'-phosphate + a 5'-hydroxy-ribonucleotide-3'-[RNA fragment]
- bacteriophage T4 restriction endoribonuclease RegB. a [pre-mRNA]-containing guanosine-adenosine + H2O = a 5' hydroxy-guanosine-[pre-mRNA fragment] + a [pre-mRNA fragment]-3'-adenosine-3'-phosphate
- uridylate cyclase. UTP = 3',5'-cyclic UMP + diphosphate

These make up enzyme class EC 4.6.1.-: Lyases > Phosphorus-oxygen lyases > Phosphorus-oxygen lyases.
